MNXR133145: sulfate adenylyltransferase

Reaction: diphosphate + Adenylylchromate = ATP + chromate
Not balanced or not checked.
Compounds:
- diphosphate (MNXM11; chebi:33019), HO7P2, charge -3, SMILES [H]OP(=O)([O-])OP(=O)([O-])[O-]
- Adenylylchromate (MNXM166895; sabiorkM:18797)
- ATP (MNXM3; chebi:30616), C10H12N5O13P3, charge -4, SMILES NC1=NC=NC2=C1N=CN2[C@@H]1O[C@H](COP(=O)([O-])OP(=O)([O-])OP(=O)([O-])[O-])[C@@H](O)[C@H]1O
- chromate (MNXM736620; chebi:35404), CrO4, charge -2, SMILES O=[Cr](=O)([O-])[O-]
EC numbers: 2.7.7.4 (sulfate adenylyltransferase)

The same reaction in each source database:
- SABIO-RK 7038: ATP + Chromate = Diphosphate + Adenylylchromate
